Caption: Reaction pathway and kinetic equations
Paper: Continuous-Flow Synthesis
of the Fungicide Tetraconazole:
Unprecedented Selectivity in Aldol Condensation and Mechanistic Insights
via In-Line 200 MHz 1H NMR. Masahiro Sasaya, et al. JACS Au. 2025 Dec 29;6(1). PMC12848714, F6
Pathway figure: Continuous-Flow Synthesis of the Fungicide Tetraconazole: Unprecedented Selectivity in Aldol Condensation and Mechanistic Insights via In-Line 200 MHz 1H NMR
